Curated chemical-gene interactions, Comparative Toxicogenomics Database
Organism: Danio rerio

The compound results in increased expression of mRNA:
- gpx1a, il1b, mmp13a.1, mmp9, mxa, sod2, tlr2, tnfa (PMID 28806546)

The compound results in decreased expression of mRNA:
- cat (PMID 28806546)

The compound results in increased activity of protein:
- lyz (PMID 28806546)

Interactions in context:
- [the compound co-treated with bisphenol A] results in decreased expression of CAT mRNA (PMID 28806546)
- [the compound co-treated with bisphenol F] results in decreased expression of CAT mRNA (PMID 28806546)
- [the compound co-treated with bisphenol S] results in decreased expression of CAT mRNA (PMID 28806546)
- [the compound co-treated with bisphenol A] results in decreased expression of IFNPHI1 mRNA (PMID 28806546)
- [the compound co-treated with bisphenol F] results in decreased expression of IFNPHI1 mRNA (PMID 28806546)
- [the compound co-treated with bisphenol S] results in decreased expression of IFNPHI1 mRNA (PMID 28806546)
- [bisphenol A co-treated with the compound] results in increased activity of LYZ protein (PMID 28806546)
- [bisphenol S co-treated with the compound] results in increased activity of LYZ protein (PMID 28806546)
- [the compound co-treated with bisphenol A] results in increased expression of LYZ mRNA (PMID 28806546)
- [the compound co-treated with bisphenol S] results in increased expression of LYZ mRNA (PMID 28806546)
- [the compound co-treated with bisphenol A] results in increased expression of MMP13A mRNA (PMID 28806546)
- [the compound co-treated with bisphenol S] results in increased expression of MMP13A mRNA (PMID 28806546)
- [the compound co-treated with bisphenol A] results in increased expression of MMP9 mRNA (PMID 28806546)
- [the compound co-treated with bisphenol F] results in increased expression of MMP9 mRNA (PMID 28806546)
- [the compound co-treated with bisphenol S] results in increased expression of MMP9 mRNA (PMID 28806546)
- [the compound co-treated with bisphenol A] results in decreased expression of MPX mRNA (PMID 28806546)
- [the compound co-treated with bisphenol F] results in decreased expression of MPX mRNA (PMID 28806546)
- [the compound co-treated with bisphenol A] results in decreased expression of MXA mRNA (PMID 28806546)
- [the compound co-treated with bisphenol F] results in decreased expression of MXA mRNA (PMID 28806546)
- [the compound co-treated with bisphenol S] results in decreased expression of MXA mRNA (PMID 28806546)
- [the compound co-treated with bisphenol A] results in decreased expression of MYD88 mRNA (PMID 28806546)
- [the compound co-treated with bisphenol F] results in decreased expression of MYD88 mRNA (PMID 28806546)
- [the compound co-treated with bisphenol A] results in decreased expression of RAG1 mRNA (PMID 28806546)
- [the compound co-treated with bisphenol F] results in decreased expression of RAG1 mRNA (PMID 28806546)
- [the compound co-treated with bisphenol S] results in decreased expression of RAG1 mRNA (PMID 28806546)
- [the compound co-treated with bisphenol A] results in decreased expression of RAG2 mRNA (PMID 28806546)
- [the compound co-treated with bisphenol F] results in decreased expression of RAG2 mRNA (PMID 28806546)
- [the compound co-treated with bisphenol S] results in decreased expression of RAG2 mRNA (PMID 28806546)
- [the compound co-treated with bisphenol A] results in decreased expression of SOD1 mRNA (PMID 28806546)
- [the compound co-treated with bisphenol F] results in decreased expression of SOD1 mRNA (PMID 28806546)
- [the compound co-treated with bisphenol S] results in decreased expression of SOD1 mRNA (PMID 28806546)
- [the compound co-treated with bisphenol A] results in decreased expression of SOD2 mRNA (PMID 28806546)
- [the compound co-treated with bisphenol F] results in decreased expression of SOD2 mRNA (PMID 28806546)
- [the compound co-treated with bisphenol S] results in decreased expression of SOD2 mRNA (PMID 28806546)
- [the compound co-treated with bisphenol A] results in decreased expression of TICAM1 mRNA (PMID 28806546)
- [the compound co-treated with bisphenol F] results in decreased expression of TICAM1 mRNA (PMID 28806546)
- [the compound co-treated with bisphenol S] results in decreased expression of TICAM1 mRNA (PMID 28806546)
- [bisphenol A co-treated with the compound] results in decreased expression of TLR2 mRNA (PMID 28806546)
- [bisphenol F co-treated with the compound] results in decreased expression of TLR2 mRNA (PMID 28806546)
- [bisphenol S co-treated with the compound] results in decreased expression of TLR2 mRNA (PMID 28806546)
- [the compound co-treated with bisphenol A] results in decreased expression of TLR3 mRNA (PMID 28806546)
- [the compound co-treated with bisphenol F] results in decreased expression of TLR3 mRNA (PMID 28806546)
- [the compound co-treated with bisphenol S] results in decreased expression of TLR3 mRNA (PMID 28806546)
- [bisphenol A co-treated with the compound] results in decreased expression of TNFA mRNA (PMID 28806546)
- [the compound co-treated with bisphenol F] results in decreased expression of TNFA mRNA (PMID 28806546)
- [the compound co-treated with bisphenol S] results in decreased expression of TNFA mRNA (PMID 28806546)

Compound: Pam(3)CSK(4) peptide (MeSH C508075)
